Reaction: cyanide (MNXM1107738) + 4-Bromobenzaldehyde (MNXM163679) = (2S)-Hydroxy-(4-bromophenyl)acetonitrile (MNXM1137212)
Not balanced or not checked.
Compounds:
- cyanide (MNXM1107738; chebi:17514), CN, charge -1, SMILES [C-]#N
- 4-Bromobenzaldehyde (MNXM163679; sabiorkM:20797), C7H5BrO, charge 0, SMILES O=CC1=CC=C(Br)C=C1
- (2S)-Hydroxy-(4-bromophenyl)acetonitrile (MNXM1137212; sabiorkM:31460)

The same reaction in each source database:
- SABIO-RK: Cyanide + 4-Bromobenzaldehyde = (2S)-Hydroxy-(4-bromophenyl)acetonitrile

Names: (S)-hydroxynitrile lyase
EC numbers: 4.1.2.47 ((S)-hydroxynitrile lyase)
Source identifiers: SABIO-RK 15354
MetaNetX MNXR194814
